MNXR181840: aldehyde dehydrogenase [NAD(P)+]

Reaction: NADH + octacosanoic acid = 19-octacosenal + NAD(+) + H2O
Not balanced or not checked.
Compounds:
- NADH (MNXM10; chebi:57945), C21H27N7O14P2, charge -2, SMILES NC(=O)C1=CN([C@@H]2O[C@H](COP(=O)([O-])OP(=O)([O-])OC[C@H]3O[C@@H](N4C=NC5=C4N=CN=C5N)[C@H](O)[C@@H]3O)[C@@H](O)[C@H]2O)C=CC1
- octacosanoic acid (MNXM62506; chebi:31001), C28H56O2, charge 0, SMILES CCCCCCCCCCCCCCCCCCCCCCCCCCCC(=O)O
- 19-octacosenal (MNXM33829; metacycM:CPD-8464), C28H54O, charge 0, SMILES CCCCCCCC/C=C/CCCCCCCCCCCCCCCCCC=O
- NAD(+) (MNXM8; chebi:57540), C21H26N7O14P2, charge -1, SMILES NC(=O)C1=CC=C[N+]([C@@H]2O[C@H](COP(=O)([O-])OP(=O)([O-])OC[C@H]3O[C@@H](N4C=NC5=C4N=CN=C5N)[C@H](O)[C@@H]3O)[C@@H](O)[C@H]2O)=C1
- H2O (WATER; mnx:WATER), H2O, charge 0, SMILES [H]O[H]
EC numbers: 1.2.1.5 (aldehyde dehydrogenase [NAD(P)(+)])

The same reaction in each source database:
- ModelSEED rxn36526 (aldehyde dehydrogenase [NAD(P)+]; ALDEHYDE-DEHYDROGENASE-NADORNOP+-RXN.c.metaexp.CPD-7833_CPD-8464_NAD_NADH; ALDH; aldehyde:NAD(P)+ oxidoreductase): H2O + NAD + 19-octacosenal = NADH + montanate
